SMYD5 trimethylates the RPL40/eL40 subunit of the 60S ribosome, promoting translation elongation (Human).
Organism: Homo sapiens
Type: Gene Ontology causal activity model
Gene products: SMYD5, UBA52

Steps, upstream to downstream:
1. protein-lysine N-methyltransferase activity, enabled by SMYD5 [direct assay: PMID 39048817, PMID 39103523]
   input: UBA52 [PMID 39048817, PMID 39103523]
   occurs in: cytoplasm [PMID 39048817, PMID 39103523]
   part of: positive regulation of cytoplasmic translational elongation [PMID 39048817]
   directly positively regulates (+) step 2 (UBA52 structural constituent of ribosome) [direct assay: PMID 39048817, PMID 39103523]
2. structural constituent of ribosome, enabled by UBA52 [direct assay: PMID 39048817]
   occurs in: cytosolic ribosome [PMID 39048817]
   part of: cytoplasmic translation [PMID 39048817]